Caption: Proposed mechanisms by which α7nAChR agonists protect patients from hyperoxia-induced neurocognitive dysfunction and compromised innate immunity by activating the cholinergic anti-inflammatory pathway. Under normoxic conditions, lung inflammation in response to infections or injuries in healthy subjects is at least partially modulated by the activation of the cholinergic anti-inflammatory pathway (CAIP). The CAIP aids in the homeostatic maintenance of lung and brain inflammation, which influences healthy lung and cognitive functions. Under hyperoxic conditions and as a consequence of aging and neurodegenerative diseases, increased levels of reactive oxygen species (ROS) can impair macrophage functions in the lung and the neurons in the brain. ROS-induced damage to the cells in the central nervous system (CNS), peripheral nervous system (PNS), and blood-brain barrier (BBB) can result in cognitive dysfunction, which can cause impairment of the CAIP. The compromised CAIP can establish a pathological inflammatory cycle, resulting in dysregulated hyperinflammatory responses in the lung and the development of the acute lung injury (ALI)/acute respiratory distress syndrome (ARDS). Increased levels of ROS in the lung also activate NF-κB, which further increase the release of proinflammatory cytokines, exacerbating lung inflammation. Hyperinflammatory responses can then contribute to systemic inflammation and neuroinflammation and produce a further deterioration in cognitive function, thus establishing a vicious cycle of compromised neuro-immune modulation. α7 nicotinic acetylcholine receptor (α7nAChR) agonists, such as GTS-21 or GAT107, help re-establish the homeostatic inflammatory balance. The activation of α7nAChR by GTS-21 or GAT107 can down-regulate the excessive production/secretion of proinflammatory cytokines (including HMGB1), which is correlated with the attenuation of hyperoxia-compromised innate immunity and neurocognitive function. Therefore, α7nAChR agonists may have a protective role in hyperoxia-induced neurocognitive dysfunction and inflammatory lung diseases.
Paper: Dual effects of supplemental oxygen on pulmonary infection, inflammatory lung injury, and neuromodulation in aging and COVID-19. Mosi Lin, et al. Free Radic Biol Med. 2022 Aug 11 ;190:247-263. PMC9367207, F3
Pathway figure: Dual effects of supplemental oxygen on pulmonary infection, inflammatory lung injury, and neuromodulation in aging and COVID-19
